A human disease entry

Genes
* (COQ10D1) COQ2 (coenzyme Q2, polyprenyltransferase)
* (COQ10D2) PDSS1 (decaprenyl diphosphate synthase subunit 1)
* (COQ10D3) PDSS2 (decaprenyl diphosphate synthase subunit 2)
* (COQ10D4) COQ8A (coenzyme Q8A)
* (COQ10D5) COQ9 (coenzyme Q9)
* (COQ10D6) COQ6 (coenzyme Q6, monooxygenase)
* (COQ10D7) COQ4 (coenzyme Q4)
* (COQ10D8) COQ7 (coenzyme Q7, hydroxylase)
* (COQ10D9) COQ5 (coenzyme Q5, methyltransferase)

Pathways
* Ubiquinone and other terpenoid-quinone biosynthesis (hsa00130)
* Biosynthesis of cofactors (hsa01240)
* Terpenoid backbone biosynthesis (hsa00900)

This disease is Coenzyme Q10 deficiency.
KEGG disease H00999
Category: Inherited metabolic disorder

Coenzyme Q10 deficiency is an autosomal recessive disorder with variable manifestations, including pure myopathy, myopathy with encephalopathy, cerebellar atrophy with ataxia, and infantile multisystem disease including encephalopathy and nephropathy. It has been shown that mutations in some genes involved in CoQ10 biosynthesis cause primary CoQ10 deficiency.

Classification
* Human diseases in ICD-11 classification > 05 Endocrine, nutritional or metabolic diseases > Metabolic disorders > Inborn errors of metabolism > 5C53  Inborn errors of energy metabolism

Cross-references
* ICD-11: 5C53.22
* MeSH: C564403
* OMIM: 607426 614651 614652 612016 614654 614650 616276 616733 619028

References
* Spindler M et al. Coenzyme Q10 effects in neurodegenerative disease. Neuropsychiatr Dis Treat 5:597-610 (2009) doi:10.2147/ndt.s5212
* Quinzii C et al. A mutation in para-hydroxybenzoate-polyprenyl transferase (COQ2) causes primary coenzyme Q10 deficiency. Am J Hum Genet 78:345-9 (2006) PMID:16400613 [COQ10D1]
* Mollet J et al. Prenyldiphosphate synthase, subunit 1 (PDSS1) and OH-benzoate polyprenyltransferase (COQ2) mutations in ubiquinone deficiency and oxidative phosphorylation disorders. J Clin Invest 117:765-72 (2007) PMID:17332895 [COQ10D2]
* Lopez LC et al. Leigh syndrome with nephropathy and CoQ10 deficiency due to decaprenyl diphosphate synthase subunit 2 (PDSS2) mutations. Am J Hum Genet 79:1125-9 (2006) PMID:17186472 [COQ10D3]
* Mollet J et al. CABC1 gene mutations cause ubiquinone deficiency with cerebellar ataxia and seizures. Am J Hum Genet 82:623-30 (2008) PMID:18319072 [COQ10D4]
* Duncan AJ et al. A nonsense mutation in COQ9 causes autosomal-recessive neonatal-onset primary coenzyme Q10 deficiency: a potentially treatable form of mitochondrial disease. Am J Hum Genet 84:558-66 (2009) PMID:19375058 [COQ10D5]
* Heeringa SF et al. COQ6 mutations in human patients produce nephrotic syndrome with sensorineural deafness. J Clin Invest 121:2013-24 (2011) PMID:21540551 [COQ10D6]
* Brea-Calvo G et al. COQ4 mutations cause a broad spectrum of mitochondrial disorders associated with CoQ10 deficiency. Am J Hum Genet 96:309-17 (2015) PMID:25658047 [COQ10D7]
* Freyer C et al. Rescue of primary ubiquinone deficiency due to a novel COQ7 defect using 2,4-dihydroxybensoic acid. J Med Genet 52:779-83 (2015) PMID:26084283 [COQ10D8]
* Malicdan MCV et al. A novel inborn error of the coenzyme Q10 biosynthesis pathway: cerebellar ataxia and static encephalomyopathy due to COQ5 C-methyltransferase deficiency. Hum Mutat 39:69-79 (2018) PMID:29044765 [COQ10D9]
